A mathematical model


Rules and equations
- d(phi_I)/dt = alpha * K_T + k1 * k2 * phi_I * (1 - (k3 * (phi_I + phi_R) + k5 * F + k6 * C)) - d1 * phi_I
- d(phi_R)/dt = (1 - alpha) * K_T + k1 * k2 * phi_R * (1 - (k3 * (phi_I + phi_R) + k5 * F + k6 * C)) - d1 * phi_R
- d(T)/dt = k4 * phi_I + k7 * F - d2 * T
- d(P)/dt = k8 * (phi_I + phi_R) + k9 * F - d3 * P
- d(F)/dt = M_P + k10 * F * (1 - (k3 * (phi_I + phi_R) + k5 * F + k6 * C)) - d4 * F
- d(C)/dt = k11 * F * f_T * g_C - d5 * F * C
- d(H)/dt = k12 * F - d6 * H
- K_T = tau1_K_T * T^3 + tau2_K_T * T^2 + tau3_K_T * T + tau4_K_T
- M_P = tau1_M_P * P^3 + tau2_M_P * P^2 + tau3_M_P * P + tau4_M_P
- f_T = tau1_f_T * T^3 + tau2_f_T * T^2 + tau3_f_T * T + tau4_f_T
- g_C = tau1_g_C * C^3 + tau2_g_C * C^2 + tau3_g_C * C + tau4_g_C
- alpha = -0.197 * log10(H) + 0.4407

Parameters
time_environment (time) day; phi_I = 200 cells per mm3; phi_R = 200 cells per mm3; T = 6 pg per mm3; P = 2 pg per mm3; F = 50 cells per mm3; C = 10 microg per mm3; H = 0.01 microg per mm3; tau1_K_T (tau1) = -2.47 mm6 cells per pg3 day; tau2_K_T (tau2) = 21.94 mm3 cells per pg2 day; tau3_K_T (tau3) = 6.41 cells per pg per day; tau4_K_T (tau4) = 1.75 cells per mm3 per day
tau1_M_P (tau1) = 15.333 mm6 cells per pg3 day; tau2_M_P (tau2) = -167.21 mm3 cells per pg2 day; tau3_M_P (tau3) = 452.38 cells per pg per day; tau4_M_P (tau4) = 2.6593 cells per mm3 per day; tau1_f_T (tau1) = 0.0092 mm9 per pg3; tau2_f_T (tau2) = -0.1552 mm6 per pg2; tau3_f_T (tau3) = 0.6279 mm3 per pg; tau4_f_T (tau4) = 0.2527; tau1_g_C (tau1) = -4.33e-10 mm9 per microg3; tau2_g_C (tau2) = 9e-07 mm6 per microg2; tau3_g_C (tau3) = -0.00055 mm3 per microg; tau4_g_C (tau4) = 0.13
k1 = 0.05; k2 = 0.693 per day; k3 = 0.002 mm3 per cells; k4 = 0.07 pg per cells per day; k5 = 0.0025 mm3 per cells; k6 = 0.0004 mm3 per microg; k7 = 0.004 pg per cells per day; k8 = 0.015 pg per cells per day; k9 = 0.0015 pg per cells per day; k10 = 0.924 per day; k11 = 5 microg per cells per day; k12 = 0.001 microg per cells per day
d1 = 0.2 per day; d2 = 9.1 per day; d3 = 4 per day; d4 = 2.5 per day; d5 = 1.5e-05 mm3 per cells per day; d6 = 0.7 per day

This is Waugh2006_WoundHealing_Diabetic_ModelB (BioModels MODEL1006230003).

Publication: PMID 17650100

This a model from the article:
Modeling the effects of treating diabetic wounds with engineered skin substitutes.
Waugh HV, Sherratt JA. Wound Repair Regen 2007 Jul-Aug;15(4):556-65 17650100 ,
Abstract:
In this paper, a novel mathematical model of wound healing in both normal and diabetic cases is presented, focusing upon the effects of adding two currently available commercial engineered skin substitute therapies to the wound (Apligraf) and Dermagraft). Our work extends a previously developed model, which considers inflammatory and repair macrophage dynamics in normal and diabetic wound healing. Here, we extend the model to include equations for platelet-derived growth factor concentration, fibroblast density, collagen density, and hyaluronan concentration. This enables us to examine the variation of these components in both normal and diabetic wound healing cases, and to model the treatment protocols of these therapies. Within the context of our model, we find that the key component to successful healing in diabetic wounds is hyaluronan and that the therapies work by increasing the amount of hyaluronan available in the wound environment. The time-to-healing results correlate with those observed in clinical trials and the model goes some way to establishing an understanding of why diabetic wounds do not heal, and how these treatments affect the diabetic wound environment to promote wound closure.
This model was taken from the CellML repository and automatically converted to SBML.
The original model was: Waugh HV, Sherratt JA. (2007) - version=1.0
The original CellML model was created by:
Catherine Lloyd
The University of Auckland